Left side:
- (R)-lactate (inside): CHEBI:16004; formula C3H5O3, charge -1; SMILES C[C@@H](O)C(=O)[O-]
- H(+) [hydron] (inside): CHEBI:15378; formula H, charge 1; SMILES [H+]
Right side:
- (R)-lactate (outside): CHEBI:16004; formula C3H5O3, charge -1; SMILES C[C@@H](O)C(=O)[O-]
- H(+) [hydron] (outside): CHEBI:15378; formula H, charge 1; SMILES [H+]
Reaction SMILES (left to right): C[C@@H](O)C(=O)[O-].[H+]>>C[C@@H](O)C(=O)[O-].[H+]
Status: approved, transport across a membrane, chemically balanced.

Enzymes curated in Swiss-Prot (6 proteins, 5 organisms):
- Escherichia coli (strain K12): lldP, L-lactate permease (P33231; physiological direction right-to-left; experimental; PMID:11785976); glcA, Glycolate permease GlcA (Q46839; physiological direction right-to-left; experimental; PMID:11785976)
- Escherichia coli O157:H7: lldP, L-lactate permease (P65254; physiological direction right-to-left; by similarity)
- Escherichia coli O6:H1 (strain CFT073 / ATCC 700928 / UPEC): lldP, L-lactate permease (P65253; physiological direction right-to-left; by similarity)
- Salmonella typhi: lldP, L-lactate permease (Q8Z2E3; physiological direction right-to-left; by similarity)
- Salmonella typhimurium (strain LT2 / SGSC1412 / ATCC 700720): lldP, L-lactate permease (Q8ZL63; physiological direction right-to-left; by similarity)

Literature: PMID:11785976, PMID:25669138

These participants make up RHEA:71791: (R)-lactate(in) + H(+)(in) = (R)-lactate(out) + H(+)(out)
Cross-references: EcoCyc TRANS-RXN0-515; MetaCyc TRANS-RXN0-515
